Reaction: Ascorbate radical + FERROCYTOCHROME-B5 = FERRICYTOCHROME-B5 + L-ascorbate
Not balanced or not checked.
Compounds:
- Ascorbate radical (MNXM1106980; seedM:cpd00766)
- FERROCYTOCHROME-B5 (MNXM726613; seedM:cpd27031), C34H30FeN4O4*, charge -2, SMILES [*][Fe-2]123N4C5=CC6=C(C=C)C(C)=C(C=C7C(C)=C(CCC(=O)[O-])C(=[N+]71)[CH+]C1=C(CCC(=O)[O-])C(C)=C(C=C4C(C=C)=C5C)N12)N63
- FERRICYTOCHROME-B5 (MNXM726595; seedM:cpd27029), C34H30FeN4O4*, charge -1, SMILES [*][Fe-]123N4C5=CC6=C(C=C)C(C)=C(C=C7C(C)=C(CCC(=O)[O-])C(=[N+]71)[CH+]C1=C(CCC(=O)[O-])C(C)=C(C=C4C(C=C)=C5C)N12)N63
- L-ascorbate (MNXM727871; chebi:38290), C6H7O6, charge -1, SMILES O=C1O[C@H]([C@@H](O)CO)C([O-])=C1O

The same reaction in each source database:
- ModelSEED: L-Ascorbate + FERRICYTOCHROME-B5 = 2 H+ + Ascorbate radical + FERROCYTOCHROME-B5

Names: L-ascorbate-cytochrome-b5 reductase; 1.10.2.1-RXN.c; L-ascorbate:ferricytochrome-b5 oxidoreductase; ascorbate-cytochrome b5 reductase
EC numbers: 1.10.2.1 (Deleted entry)
Source identifiers: ModelSEED rxn16998
MetaNetX MNXR173912
